MNXR157131: EX tagur

Reaction: D-Tagaturonate (MNXM728349) [side 1] = D-Tagaturonate (MNXM728349) [side 2]
Mass and charge balanced. Transport between compartments.

The same reaction in each source database:
- BiGG EX_tagur_e (EX tagur): D-Tagaturonate [model boundary] = D-Tagaturonate [extracellular]
